(R)-pantothenate biosynthesis in Campylobacter jejuni subsp. doylei (strain ATCC BAA-1458 / RM4099 / 269.97)

Class: Cofactor biosynthesis

Sub-pathway: (R)-pantoate from 3-methyl-2-oxobutanoate
Step 1 of 2: 3-methyl-2-oxobutanoate hydroxymethyltransferase, gene panB (JJD26997_1666), UniProt A7H574, EC 2.1.2.11
  (6R)-5,10-methylene-5,6,7,8-tetrahydrofolate + 3-methyl-2-oxobutanoate + H2O = 2-dehydropantoate + (6S)-5,6,7,8-tetrahydrofolate [RHEA:11824]
  Cofactors: Mg(2+)
  Location: Cytoplasm
  Evidence for the pathway: by sequence model

Sub-pathway: beta-alanine from L-aspartate
Step 1 of 1: Aspartate 1-decarboxylase, gene panD (JJD26997_1668), UniProt A7H576, EC 4.1.1.11
  L-aspartate + H(+) = beta-alanine + CO2 [RHEA:19497]
  Cofactors: pyruvate
  Location: Cytoplasm
  Function: Catalyzes the pyruvoyl-dependent decarboxylation of aspartate to produce beta-alanine.
  Evidence for the pathway: by sequence model

Sub-pathway: (R)-pantothenate from (R)-pantoate and beta-alanine
Step 1 of 1: Pantothenate synthetase, gene panC (JJD26997_1667), UniProt A7H575, EC 6.3.2.1
  (R)-pantoate + beta-alanine + ATP = (R)-pantothenate + AMP + diphosphate + H(+) [RHEA:10912]
  Location: Cytoplasm
  Function: Catalyzes the condensation of pantoate with beta-alanine in an ATP-dependent reaction via a pantoyl-adenylate intermediate.
  Evidence for the pathway: by sequence model
